A human signalling or metabolic network element (an asterisk marks a variant)

Definition
UL37x1 -| BAX

Steps
Step 1: UL37x1 (UL37) inhibits BAX.

Perturbants
- K22789 (UL37x1)  UL37; UL37 HCMV immediate early glycoprotein

Genes
- BAX; BCL2 associated X, apoptosis regulator (GeneID 581)

This network is HCMV UL37x1 to crosstalk between extrinsic and intrinsic apoptotic pathways.
KEGG network element N00426, Homo sapiens
Type: Pathogen

Network maps
- Apoptosis (nt06524)
- Human cytomegalovirus (HCMV) (nt06167)

Pathways
- Human cytomegalovirus infection (hsa05163)

Diseases
- Cytomegalovirus infection (H00368)

References
- Brune W. Inhibition of programmed cell death by cytomegaloviruses. Virus Res 157:144-50 (2011) doi:10.1016/j.virusres.2010.10.012
- Michaelis M et al. Cytomegalovirus infection blocks apoptosis in cancer cells. Cell Mol Life Sci 61:1307-16 (2004) doi:10.1007/s00018-004-3417-4
- Brune W and Andoniou CE. Die Another Day: Inhibition of Cell Death Pathways by Cytomegalovirus. Viruses 9:249 (2017) doi:10.3390/v9090249
